Reaction: (2E,7Z)-octadienoyl-CoA (MNXM1093462) = (3E,7Z)-octadienoyl-CoA (MNXM1093463)
Not balanced or not checked.
Compounds:
- (2E,7Z)-octadienoyl-CoA (MNXM1093462; biggM:oc27coa)
- (3E,7Z)-octadienoyl-CoA (MNXM1093463; biggM:oc37coa)

The same reaction in each source database:
- BiGG: (2E,7Z)-octadienoyl-CoA = (3E,7Z)-octadienoyl-CoA

Names: Delta-3(Z)-Delta-2(E)-enoyl-CoA isomerase (8:2(3E,7Z))

Source identifiers: BiGG ECOAI82_3E7Z_m
MetaNetX MNXR156130
